SMPD3 (Homo sapiens): relations recorded in NCI Pathway Interaction Database
Pathway Commons derived these pairs by rule from the database's reactions. Any PMIDs belong to those reactions, and may not test the pair.

SMPD3 catalyses a step that follows the step catalysed by SGMS1 [PMID 10395296, 12154098, 12566438, 12866359, 15051724, 15271800 and 1 more].
SMPD3 catalyses a step that precedes the step catalysed by SGMS1 [PMID 10395296, 12154098, 12566438, 12866359, 15051724, 15271800 and 1 more]; UGCG [PMID 10395296, 12154098, 12566438, 12866359, 15051724, 15271800].